Class: enzyme

Members:
1. death associated protein kinase 1: DAPK1 (death associated protein kinase 1)
2. death associated protein kinase 2: DAPK2 (death associated protein kinase 2)
3. death associated protein kinase 3: DAPK3 (death associated protein kinase 3)
4. serine/threonine kinase 17a: STK17A (serine/threonine kinase 17a)
5. serine/threonine kinase 17b: STK17B (serine/threonine kinase 17b)

Target family: Death-associated kinase (DAPK) family